2-methylmercaptoethanol (cpd24832) in ModelSEED biochemistry

formula C3H8OS, charge 0, mass 92.0; SMILES CSCCO; InChIKey WBBPRCNXBQTYLF-UHFFFAOYSA-N

Synonyms: (2-methylsulfanyl)ethanol; 1-hydroxy-2-(methylthio)-ethane; 2-(methylthio)ethanol; 2-hydroxyethyl methyl sulfide; 2-methylthioethanol; beta-methylmercaptoethanol; methylmercaptoethanol

MetaCyc CPD-7677

Consumed in:
- 2 H+ + 2-methylmercaptoethanol + 2 Reduced-ferredoxins <=> H2O + MTTL + Ethylene + 2 Oxidized-ferredoxins (rxn58632)
- NAD + 2-methylmercaptoethanol <=> NADH + H+ + 2-(methylsulfanyl)acetaldehyde (rxn60703)